SAMHD1
Type: protein
Organism: Homo sapiens
Identifier: Q9Y3Z3
Protein name: Deoxynucleoside triphosphate triphosphohydrolase SAMHD1

Curated causal relations that act on it:
- CDK1 (Cyclin-dependent kinase 1) down-regulates SAMHD1 by phosphorylation at Thr592 (DVIAPLItPQKKEWN).
  Evidence (PMID 23602554; Homo sapiens): Cyclin a2/cdk1 phosphorylates samhd1 at the threonine 592 residue both in vitro and in vivo. Phosphorylation of samhd1 thr592 correlates with loss of its ability to restrict hiv-1.